# ferredoxin---NAD+ reductase
EC 1.18.1.3
Class: Oxidoreductases > Acting on iron-sulfur proteins as donors > With NAD+ or NADP+ as acceptor
Systematic name: ferredoxin:NAD+ oxidoreductase
Also called: ferredoxin-nicotinamide adenine dinucleotide reductase; ferredoxin reductase (ambiguous); NAD+-ferredoxin reductase; NADH-ferredoxin oxidoreductase; reductase, reduced nicotinamide adenine dinucleotide-ferredoxin; ferredoxin-NAD+ reductase; NADH-ferredoxin reductase; NADH2-ferredoxin oxidoreductase; NADH flavodoxin oxidoreductase; NADH-ferredoxin NAP reductase (component of naphthalene dioxygenase multicomponent enzyme system); ferredoxin-linked NAD+ reductase; NADH-ferredoxin TOL reductase (component of toluene dioxygenase); ferredoxin---NAD reductase

Reaction:
- (1) 2 reduced [2Fe-2S] ferredoxin + NAD+ + H+ = 2 oxidized [2Fe-2S] ferredoxin + NADH
- (2) reduced 2[4Fe-4S] ferredoxin + NAD+ + H+ = oxidized 2[4Fe-4S] ferredoxin + NADH

Reactions in KEGG:
- 2 Reduced rubredoxin + NAD+ + H+ <=> 2 Oxidized rubredoxin + NADH (R02000)
- 2 Reduced [2Fe-2S] ferredoxin + NAD+ + H+ <=> 2 Oxidized [2Fe-2S] ferredoxin + NADH (R05875)

Substrates:
- reduced [2Fe-2S] ferredoxin; NAD+; H+; reduced 2[4Fe-4S] ferredoxin

Products:
- oxidized [2Fe-2S] ferredoxin; NADH; oxidized 2[4Fe-4S] ferredoxin

Pathways:
- Fatty acid degradation (map00071)

Comment:
- Contains FAD. Reaction (1) is written for a [2Fe-2S] ferredoxin, which is characteristic of some mono- and dioxygenase systems. The alternative reaction (2) is written for a 2[4Fe-4S] ferredoxin, which transfers two electrons, and occurs in metabolism of anaerobic bacteria.

Orthologs:
- toluene methyl-monooxygenase electron transfer component (xylA, K15758)
- biphenyl 2,3-dioxygenase ferredoxin reductase component (bphAd, bphA4, K18088)
- alkene monooxygenase ferredoxin reductase component (amoF, K22362)
- benzene/toluene/chlorobenzene dioxygenase ferredoxin reductase component (todA, tcbAd, K18090)
- phthalate 3,4-dioxygenase ferredoxin reductase component (phtAd, K18254)
- p-cumate 2,3-dioxygenase ferredoxin reductase component (cmtAa, K18227)
- 2-halobenzoate 1,2-dioxygenase electron transfer component (cbdC, K20809)
- 3-phenylpropionate/trans-cinnamate dioxygenase ferredoxin reductase component (hcaD, K00529): E. coli hcaD
- p-cymene methyl-monooxygenase electron transfer component (cymAb, K18293)
- toluene monooxygenase electron transfer component (tmoF, tbuC, K15765)

History:
- EC 1.18.1.3 created 1976 as EC 1.6.7.3, transferred 1978 to EC 1.18.1.3, modified 2011

References:
- Jungermann K et al. Function of reduced pyridine nucleotide-ferredoxin oxidoreductases in saccharolytic Clostridia. Biochim Biophys Acta 305:268-80 (1973) PMID:4147457
- Haigler BE and Gibson DT. Purification and properties of NADH-ferredoxinNAP reductase, a component of naphthalene dioxygenase from Pseudomonas sp. strain NCIB 9816. J Bacteriol 172:457-64 (1990) PMID:2294092
- Ramachandra M et al. Purification and characterization of a soybean flour-inducible ferredoxin reductase of Streptomyces griseus. J Bacteriol 173:7106-12 (1991) PMID:1938912
- Shaw JP and Harayama S. Purification and characterisation of the NADH:acceptor reductase component of xylene monooxygenase encoded by the TOL plasmid pWW0 of Pseudomonas putida mt-2. Eur J Biochem 209:51-61 (1992) PMID:1327782
